Reaction: 2-methyl-3-ketovaleric acid (MNXM35256) + CoA (MNXM727276) = 2-Methyl-3-Oxo-Valeryl Coenzyme A (MNXM744417) + H2O (WATER)
Mass and charge balanced.

The same reaction in each source database:
- BiGG: Coenzyme A + H+ + 2-Methyl-3-Oxo-Valerate = H2O H2O + 2-Methyl-3-Oxo-Valeryl Coenzyme A
- VMH: Water + 2-Methyl-3-Oxo-Valeryl Coenzyme A => h + Coenzyme A + 2-Methyl-3-Oxo-Valerate

Names: Formation of 2-Methyl-3-Oxo-Valerate

Source identifiers: BiGG 2M3OVACm, VMH 2M3OVACm
MetaNetX MNXR153886
